Organism: Escherichia coli K-12 MG1655
EC: 5.1.3.24
Location: Periplasm
General function: Involved in racemase and epimerase activity, acting on
Specific function: Converts alpha-N-acetylneuranimic acid (Neu5Ac) to the beta-anomer, accelerating the equilibrium between the alpha- and beta-anomers. Probably facilitates sialidase-negative bacteria to compete sucessfully for limited amounts of extracellular Neu5Ac, which is likely taken up in the beta-anomer. In addition, the rapid removal of sialic acid from solution might be advantageous to the bacterium to damp down host responses

Metabolites:
N-Acetyl-alpha-neuraminate; N-Acetylneuraminic acid

References:
PMID 9278503, PMID 7610040, PMID 15743943, PMID 16738553, PMID 18063573

Protein: N-acetylneuraminate epimerase (nanM, b4310, UniProt P39371); also called N-acetylneuraminate mutarotase, Neu5Ac mutarotase, Sialic acid epimerase